MTCH1: pathway-derived functional interactions
Reactome functional interaction network. Organism: Homo sapiens.

MTCH1 is acted on by [expression control] JUN, POU2F1.